Caption: Expression of Calvin cycle and pentose phosphate pathway genes. The Calvin cycle (green) and pentose phosphate pathway (orange) interlock; because their shared reactions (purple) run in opposite directions, the cycles cannot productively run at the same time. Gas shock expression data (thumbnail plots) for each gene in these pathways suggests that, as expected, CO2 starvation broadly downregulates the carbon-fixing Calvin cycle, while leaving the reductive pentose phosphate pathway largely intact. Data points are the geometric means of two biological replicates. Fold change is relative to t=0 for each condition. All thumbnail plots share the same layout and axis scales; for details, see sample plot at lower right. Data in sample plot (see Key) is simulated for illustration. The region between each time course and the baseline used for significance testing (for the air control, expression at t=0; for experimental conditions, the parallel time course in air) is shaded according to the outcome of that test: a significant change in expression in air with respect to t=0, blue; a significantly different time course in an experimental condition than in air, red; no significant effect, gray. Genes: cbbA, fructose-1,6-bis-P/sedoheptulose-1,7-bis-P aldolase; cp12, regulator CP12; gap2, glyceraldehyde-3-phosphate dehydrogenase; glpX, fructose-1,6/sedoheptulose-1,7-bisphosphatase; gnd, 6-phosphogluconate dehydrogenase; opcA, putative glucose-6-phosphate dehydrogenase effector; pgi, P-glucose isomerase; pgk, P-glycerate kinase; pgl, 6-P-gluconolactonase; prkB, P-ribulokinase; rbcLS, ribulose-1,5-bis-P carboxylase/oxygenase large and small subunits; rbcR, putative Rubisco transcriptional regulator; rpe, ribulose-5-P epimerase; rpiA, ribulose-5-P isomerase; talB, transaldolase; tktA, transketolase; tpi, triose-P isomerase; zwf, glucose-6-phosphate dehydrogenase. Substrates: BPG, 2,3-bis-P-glycerate; DHAP, dihydroxyacetone P; E4P, erythrose-4-P; FBP, fructose-1,6-bis-P; F6P, fructose-6-P; GAP, glyceraldehyde-3-P; G6P, glucose-6-P; PGA, 3-P-glyceric acid; R5P, ribose-5-P; RuBP, ribulose-1,5-bis-P; Ru5P, ribulose-5-P; SBP, sedoheptulose-1,7-bis-P; 6PG, 6-P-gluconate; 6PGL, 6-P-gluconolactone; S7P, sedoheptulose-7-P; and X5P, xylulose-5-P.
Paper: Response of Prochlorococcus to varying CO2:O2 ratios. Sarah C Bagby, et al. ISME J. 2015 Oct;9(10):2232-2245. PMC4579476, F5
Pathway figure: Expression of Calvin cycle and pentose phosphate pathway genes
